Organism: Pseudomonas aeruginosa PAO1
Location: Cytoplasmic
General function: Involved in GTPase activity
Specific function: May be the GTPase, regulating ATP sulfurylase activity

Metabolites
Adenosine phosphosulfate; Adenosine triphosphate; Adenylylselenate; Guanosine diphosphate; Guanosine triphosphate; Hydrogen ion; Phosphate; Pyrophosphate; Selenate; Sulfate; Water

Gene Ontology
Function: binding; catalytic activity; GTP binding; GTPase activity; guanyl nucleotide binding; guanyl ribonucleotide binding; hydrolase activity; hydrolase activity, acting on acid anhydrides; hydrolase activity, acting on acid anhydrides, in phosphorus-containing anhydrides; nucleoside-triphosphatase activity; nucleotide binding; purine nucleotide binding; pyrophosphatase activity; transferase activity; transferase activity, transferring phosphorus-containing groups

Protein: Sulfate adenylyltransferase subunit 1 (cysN, PA4442); also called ATP-sulfurylase large subunit, Sulfate adenylate transferase, SAT